Histone post-translational modification and the DNA damage response
Histone post-translational modification and the DNA damage response. Haoyun Song, et al. Genes Dis. 2023 Jul;10(4):1429-1444. PMC10310986, F3

Model of site-specific ubiquitination in the DNA damage response (DDR). (A) Different E3 ligases play a role in DNA damage response, each modifying a specific site on the histone. (B) DNA damage-induced histone ubiquitination triggered the activation of NHEJ (53BP1) and NER (XPC) pathway.

Text mining of the figure suggests these Homo sapiens genes: RNF168, KCNG1, KRT13, KRT15, TUBA4A, H2AC18, H2AC20, TUBA3D, H2BC21, DTX3L, TP53BP1, XPC
